A lipid-related gene of Rattus norvegicus (LIPID MAPS Proteome Database).

Summary: may act as a transcriptional repressor; may inhibit cell adhesion molecule NCAM-dependent neurite outgrowth [RGD, Feb 2006]
Function: Transcriptional repressor of genes that require a bHLH protein for their transcription. May act as a negative regulator of myogenesis by inhibiting the functions of MYOD1 and ASH1. Binds DNA on N-box motifs: 5'-CACNAG-3' with high affinity and on E-box motifs: 5'-CANNTG-3' with low affinity. May play a role in a functional FA core complex response to DNA cross-link damage, being required for the stability and nuclear localization of FA core complex proteins, as well as for FANCD2 monoubiquitination in response to DNA damage (By similarity)
Similarity: Contains 1 bHLH (basic helix-loop-helix) domain
Similarity: Contains 1 Orange domain. {ECO:0000255 PROSITE- ProRule:PRU00380}.
Subcellular Location: Nucleus.
Subunit: Interacts with SIRT1. Interacts weakly with TLE2. Interacts with HES6 (By similarity). Transcription repression requires formation of a complex with a corepressor protein of the Groucho/TLE family. Interacts (via WPRW motif) with TLE1. Interacts with an FA complex, composed of FANCA, FANCF, FANCG and FANCL, but not of FANCC, nor FANCE (By similarity)
Tissue Specificity: Present in all tissues examined but highest in epithelial cells and in mesoderm-derived tissues such as embryonal muscle cells.
KEGG pathways: Fanconi anemia pathway; Maturity onset diabetes of the young; Notch signaling pathway
GO function: N-box binding (ISS); protein homodimerization activity (ISS); RNA polymerase II core promoter proximal region sequence-specific DNA binding transcription factor activity involved in negative regulation of transcription (ISS); sequence-specific DNA binding (IDA)
GO process: forebrain radial glial cell differentiation (IDA); negative regulation of forebrain neuron differentiation (IDA); negative regulation of glial cell proliferation (ISS); negative regulation of oligodendrocyte differentiation (ISS); negative regulation of pro-B cell differentiation (ISS); negative regulation of transcription, DNA-templated (IDA); negative regulation of transcription from RNA polymerase II promoter (IDA); neuronal stem cell maintenance (IDA); positive regulation of astrocyte differentiation (ISS); positive regulation of DNA binding (ISS); positive regulation of JAK-STAT cascade (ISS); positive regulation of tyrosine phosphorylation of Stat3 protein (ISS); protein complex assembly (ISS); STAT protein import into nucleus (ISS)
GO component: nucleoplasm (TAS); nucleus (ISS)
Domains: Myc-type, basic helix-loop-helix (bHLH) domain; Orange; Orange_subgr

Together, these records describe Hes1, hes family bHLH transcription factor 1 (Rattus norvegicus).